E2f2: innate immunity interactions
Curated in InnateDB. Organism: Mus musculus.

Tal1 interacts with E2f2 (physical association; E2f2 dna). chromatin immunoprecipitation assay, hematopoietic progenitor cell, hematopoietic cell line, PMID 19346495